11 reactions in ModelSEED biochemistry, ordered through shared intermediates.

1. ATP:acetate phosphotransferase (rxn00225): ATP + Acetate <=> ADP + Acetylphosphate. EC 2.7.2.1, 2.7.2.15; dG'0 3.2 +/- 0.4 kcal/mol (openTECR)
2. acetyl-CoA:phosphate acetyltransferase (rxn00173): Phosphate + Acetyl-CoA <=> CoA + Acetylphosphate. EC 2.3.1.8; dG'0 2.9 +/- 0.2 kcal/mol (openTECR)
3. (R)-Lactate:NAD+ oxidoreductase (rxn00500): NAD + D-Lactate <=> NADH + Pyruvate + H+. EC 1.1.1.28; dG'0 5.0 +/- 2.3 kcal/mol (openTECR)
4. pyruvate carboxy-lyase (acetaldehyde-forming) (rxn00168): Pyruvate + H+ => CO2 + Acetaldehyde. EC 4.1.1.1; dG'0 -3.5 +/- 1.2 kcal/mol (Group contribution)
5. acetaldehyde:NAD+ oxidoreductase (CoA-acetylating) (rxn00171): NAD + CoA + Acetaldehyde <=> NADH + Acetyl-CoA + H+. EC 1.2.1.10; dG'0 -4.9 +/- 0.6 kcal/mol (openTECR)
6. Acetyl-CoA:formate C-acetyltransferase (rxn00157): Acetyl-CoA + Formate <=> CoA + Pyruvate. EC 2.3.1.54; dG'0 4.0 +/- 0.0 kcal/mol (openTECR)
7. pyruvate oxidoreductase (rxn20651): CoA + Pyruvate + Oxidized-ferredoxins <=> CO2 + Acetyl-CoA + H+ + Reduced-ferredoxins. EC 1.2.7.1
8. ethanol:NAD+ oxidoreductase (rxn00543): NAD + Ethanol <=> NADH + H+ + Acetaldehyde. EC 1.1.1.1, 1.1.1.71; dG'0 4.6 +/- 2.1 kcal/mol (openTECR)
9. bidirectional hydrogenase (rxn19908): H2 + Oxidized-ferredoxins <=> 2 H+ + Reduced-ferredoxins. EC 1.12.7.2
10. unnamed reaction (rxn45849): H2 + 2 Oxidized-ferredoxins <=> 2 H+ + 2 Reduced-ferredoxins. EC 1.12.7.2
11. unnamed reaction (rxn45876): CoA + Pyruvate + 2 Oxidized-ferredoxins <=> CO2 + Acetyl-CoA + H+ + 2 Reduced-ferredoxins

The MetaCyc pathway above is superpathway of fermentation (Chlamydomonas reinhardtii).
Classes: Fermentation of Pyruvate; Fermentation to Short-Chain Fatty Acids; ; Generation of Precursor Metabolite and Energy; Degradation/Utilization/Assimilation
Contains: acetaldehyde biosynthesis I; acetaldehyde biosynthesis II; acetate and ATP formation from acetyl-CoA I; ethanol degradation I; hydrogen production III; hydrogen production VIII; pyruvate fermentation to acetate I; pyruvate fermentation to acetate IV; pyruvate fermentation to acetate VII; pyruvate fermentation to ethanol I; pyruvate fermentation to ethanol II; pyruvate fermentation to ethanol III; reductive monocarboxylic acid cycle